Organism: Homo sapiens

Steps in order:

1. palmitoyl-CoA+FAD => trans-Hexadec-2-enoyl-CoA+FADH2
VLCAD in the mitochondrial matrix dehydrogenates palmitoyl-CoA to form trans-hexadec-2-enoyl-CoA (Krane & Beinert 1956; Kelley 1992).
Equation: PalmCoA + FAD + H+ -> (E)-hexadec-2-enoyl-CoA + FADH2
Takes place in: mitochondrial matrix
Catalyst: ACADVL dimer, acyl-CoA dehydrogenase activity (EC 1.3.99.3)
Where:
  PalmCoA = palmitoyl-CoA(4-)
  ACADVL dimer = complex of 4 ACADVL
References, PMID: 13295225, 1540149
Followed by: step 2
Leads on, in another pathway, to: Reducing equivalents from beta-oxidation of fatty acids transfer to ETF

2. (2E)-hexadecenoyl-CoA + H2O => (3S)-hydroxyhexadecanoyl-CoA
Trifunctional protein in the mitochondrial matrix hydrates trans-hexadec-2-enoyl-CoA to form (S)-3-hydroxyhexadecanoyl-CoA (Carpenter et al. 1992).
Equation: (E)-hexadec-2-enoyl-CoA + H2O -> (S)-3-hydroxypalmitoyl-CoA
Takes place in: mitochondrial matrix
Catalyst: Trifunctional Protein, enoyl-CoA hydratase activity (EC 4.2.1.17)
Where:
  Trifunctional Protein = complex of 2 HADHA, 2 HADHB
References, PMID: 1550553
Followed by: step 3

3. (S)-3-Hydroxyhexadecanoyl-CoA+NAD => 3-Oxopalmitoyl-CoA+NADH+H
Trifunctional protein in the mitochondrial matrix dehydrogenates (S)-3-hydroxyhexadecanoyl-CoA to form 3-oxopalmitoyl-CoA (Carpenter et al. 1992).
Equation: NAD + (S)-3-hydroxypalmitoyl-CoA -> 3-Oxopalmitoyl-CoA + NADH + H+
Takes place in: mitochondrial matrix
Catalyst: Trifunctional Protein, (3S)-3-hydroxyacyl-CoA dehydrogenase (NAD+) activity (EC 1.1.1.35)
References, PMID: 1550553
Followed by: step 4
Leads on, in another pathway, to: NADH enters the respiratory chain at Complex I

4. 3-Oxopalmitoyl-CoA+CoA-SH => myristoyl-CoA+acetyl-CoA
Trifunctional protein in the mitochondrial matrix converts 3-oxopalmitoyl-CoA to myristoyl-CoA plus acetyl-CoA (Carpenter et al. 1992).
Equation: 3-Oxopalmitoyl-CoA + CoA -> Ac-CoA + MYS-CoA
Takes place in: mitochondrial matrix
Catalyst: Trifunctional Protein, acetyl-CoA C-acyltransferase activity (EC 2.3.1.16)
Where:
  CoA = coenzyme A(4-)
  Ac-CoA = acetyl-CoA(4-)
  MYS-CoA = myristoyl-CoA(4-)
References, PMID: 1550553
Leads on, in another pathway, to: myristoyl-CoA+FAD => trans-tetradec-2-enoyl-CoA+FADH2

Genes (3): ACADVL, HADHA, HADHB

These steps make up the pathway: Beta oxidation of palmitoyl-CoA to myristoyl-CoA
Reactome R-HSA-77305; GO: fatty acid beta-oxidation (GO:0006635)

Parent pathway: mitochondrial fatty acid beta-oxidation of saturated fatty acids

This first pass through the beta-oxidation spiral starts with the saturated fatty acid palmitoyl-CoA and produces myristoyl-CoA. Four enzymatic steps are required, starting with VLCAD CoA dehydrogenase (Very Long Chain) activity, followed by three enzymatic steps, enoyl-CoA hydratase, 3-hydroxyacyl-CoA dehydrogenase, and ketoacyl-CoA thiolase activities, all present in the mitochondrial membrane associated trifunctional protein.